THI12 (SGD:S000005276)
Organism: Saccharomyces cerevisiae S288C
Type: Gene Ontology causal activity model

Annotated activities:
- THI12 has no recorded molecular function [GO_REF:0000015]
- THI12 acts in thiamine biosynthetic process [PMID 12777485]
Other statements:
- THI12 has no recorded location [GO_REF:0000015]